2-deoxy-D-ribose 1-phosphate degradation in Treponema pallidum (strain DSM 117211 / Nichols)

Class: Carbohydrate degradation

Sub-pathway: D-glyceraldehyde 3-phosphate and acetaldehyde from 2-deoxy-alpha-D-ribose 1-phosphate
Step 2 of 2: Deoxyribose-phosphate aldolase, gene deoC (TP_0264), UniProt O83288, EC 4.1.2.4
  2-deoxy-D-ribose 5-phosphate = D-glyceraldehyde 3-phosphate + acetaldehyde [RHEA:12821]
  Location: Cytoplasm
  Evidence for the pathway: by sequence model
